Organism: Wolbachia sp. subsp. Brugia malayi (strain TRS)

Sub-pathway: glycine from L-serine
Step 1 of 1: Serine hydroxymethyltransferase, gene glyA (Wbm0005), UniProt Q5GTS7, EC 2.1.2.1
  (6R)-5,10-methylene-5,6,7,8-tetrahydrofolate + glycine + H2O = (6S)-5,6,7,8-tetrahydrofolate + L-serine [RHEA:15481]
  Cofactors: pyridoxal 5'-phosphate
  Location: Cytoplasm
  Evidence for the pathway: by sequence model

Pathway: glycine biosynthesis (amino-acid biosynthesis) in Wolbachia sp. subsp. Brugia malayi (strain TRS).
